Increased, DNA damage and mutation leads to Increase Chromosomal Aberrations
Key event relationship 2728, AOP-Wiki
Upstream event: Increased, DNA damage and mutation
Downstream event: Increase Chromosomal Aberrations

Taxa (evidence): mice (high), human (high), human and other cells in culture (moderate)
Life stages: All life stages
Sex: Unspecific

Part of:
- DNA damage and mutations leading to Metastatic Breast Cancer (AOP 443)

Description:
Increased DNA damage leads to increased chromosomal aberrations
The presented relationship outlines a direct correlation between two genetic events. The upstream event, "Increased DNA damage," signifies an augmentation in the occurrence of genetic lesions and alterations within the DNA molecule. This damage can result from various sources, such as exposure to radiation, chemicals, or errors during DNA replication.
The downstream event in this relationship is "increased chromosomal aberrations," which signifies a rise in the number or frequency of structural abnormalities in chromosomes. Chromosomal aberrations can encompass various changes, including deletions, insertions, translocations, or inversions of genetic material within chromosomes.
This relationship underscores the close connection between genetic lesions and chromosomal abnormalities. Increased DNA damage can directly contribute to an elevated occurrence of chromosomal aberrations, as the integrity of DNA is essential for maintaining the proper structure of chromosomes. Understanding this relationship is crucial in the context of genomic stability and its implications for various biological outcomes, including genetic disorders and cancer development.

Evidence collection:
Animal studies,Cell lines and human studies were searched.
With careful adherence to OECD guidelines, a meticulous evidence collection strategy was executed to validate the Key Event Relationship (KER) "Increased DNA damage and mutation leads to Increased chromosomal aberrations." Commencing with the induction of DNA damage and mutation, a range of established genotoxicity assays was employed to directly quantify the occurrence and extent of genetic lesions. Assays such as the Ames test and in vitro micronucleus assay provided direct evidence of DNA damage and mutagenesis, solidifying the initial event.
Mechanistic insights were further deepened through molecular investigations that explored the link between DNA damage, mutation, and chromosomal aberrations. Techniques like karyotyping and comparative genomic hybridization allowed for the direct visualization and quantification of chromosomal abnormalities, supporting the proposed relationship.
Validation of the KER was enhanced by employing various experimental models, including different cell types, exposure scenarios, and mutagenic agents. These diverse contexts contributed to the robustness and generalizability of the relationship's findings.
Real-world relevance was established by drawing parallels between laboratory-induced DNA damage and mutation and scenarios in which environmental exposures or genetic predispositions lead to increased genetic lesions and subsequent chromosomal aberrations. By skillfully integrating experimental data, mechanistic insights, and relevant contextual studies in accordance with OECD principles, a comprehensive evidence base for the KER "Increased DNA damage and mutation leads to Increased chromosomal aberrations" was effectively constructed.

Weight of evidence:
DNA double-strand breaks (DSB) are the crucial lesions underlying the formation of CA [M.A Bender et al.,1974; G.Obe et al., 2002]. Chromosomes are uninemic; each chromatid contains one continuous DNA molecule. Consequently, an unrepaired DSB, appears at mitosis as a terminal deletion (or an incomplete exchange), leading to loss of genetic material and eventually cell death or loss of heterozygosity in diploid cells. On the other hand, misrepaired DSB generate intra- or inter-chromosomal exchanges which may or may not be lethal, depending on the exact form they take. Concluding a controversy that lasted a number of years ([K.H Chandwick et al.,1981] and references therein), there is now a general agreement that the dose–response curve for the induction of DSB is linear over several orders of magnitude [K Rothkamm et al., 2003]

Biological plausibility:
DNA damage and unrepaired or insuffificiently repaired DNA double-strand breaks as well as telomere shortening contribute to the formation of structural chromosomal
aberrations (CAs). Non-specifific CAs have been used in the monitoring of individuals
exposed to potential carcinogenic chemicals and radiation. The frequency of CAs in
peripheral blood lymphocytes (PBLs) has been associated with cancer risk and the
association has also been found in incident cancer patients. CAs include chromosome
type aberrations (CSAs) and chromatid-type aberrations (CTAs) and their sum CAtot.
Structural CAs may be specifific, such as translocations and inversions, or non-specifific, such as chromatid breaks, fragmented or missing parts of chromosomes, and fusions
resulting in dicentric and ring chromosomes (Bignold, 2009).
The former are often recurrent and they are currently analyzed by molecular cytogenetic methods while the latter are scored by classical cytogenetic techniques, which are able to recognize chromosome-type aberrations (CSAs) and chromatid-type aberrations (CTAs) according to morphological changes (Hagmar et al., 2004). CTAs are formed due to insufficiently repaired double-strand breaks (DS00Bs) during the late S or G2 phase of the
cell cycle (Natarajan and Palitti, 2008; Bignold, 2009; Durante et al., 2013), whereas CSAs are the result of direct DNA damage due to radiation, chemical mutagens, or shortening of telomeres during the G0/G1 phase (Albertini et al., 20; Jones et al., 2012). Non-specifific CAs have been used in the monitoring of populations occupationally exposed to potential carcinogenic chemicals and radiation and an increased frequency of CAs in peripheral blood lymphocytes (PBLs) has been associated with cancer risk and the association has also been found in incident cancer patients (Rossner et al., 2005; Vodicka et al., 2010; Vodenkova et al., 2015).
Unrepaired or insuffiffifficiently repaired DSBs, as well as telomerase dysfunction, represent the mechanistic bases for the formation of structural CAs (Natarajan and Palitti, 2008;
Bignold, 2009; Durante et al., 2013; Vodicka et al., 2018; Srinivas et al., 2020). However, even other types of DNA repair pathways may contribute to CA formation as these are
found in inherited syndromes manifesting DNA repair gene mutations (Rahman, 2014).

Empirical evidence:
A study by Solange et al evaluated the effects of exposure to formaldehyde (FA) in human peripheral blood lymphocytes, a group of laboratory workers exposed occupationally to FA and control subjects were tested for chromosomal aberrations (CAs) and DNA damage (comet assay)( Solange et al 2015). The level of exposure to FA in the workplace air was evaluated. The association between genotoxicity biomarkers and polymorphic genes of xenobiotic - metabolising and DNA repair enzymes were also assessed.
All cytogenetic parameters evaluated—total-CA, CSAs, CTAs, gaps and aneuploidies—were significantly elevated in anatomy pathology professionals exposed to FA (mean 0.38 ppm) compared with control subjects. FA-exposed individuals showed an increase of 91% in total-CAs frequency compared with controls. Mean frequencies of both CAs types, CSAs and CTAs were also significantly higher in exposed workers . Although there is a paucity of studies assessing CAs in FA occupationally exposed subjects, our findings are in agreement with most of the published literature. (He.J.L et al. 1998)found higher frequencies of CAs in PBLs of 13 anatomy students exposed to FA (mean level 2.37 ppm) during a 12-week anatomy class. Similarly, in a recent study involving FA-exposed personnel working in pathology departments (n = 21; mean level 0.72 ppm), total-CA and CTAs were significantly elevated
compared with controls (Jakab et al., 2010). A significant increase in CAs frequencies was also observed in industrial workers (kitaeva et al.,1996).
Multiaberrant cells frequency was significantly higher (4-fold) in FA-exposed workers than in control individuals, whereas aberrant cells frequency was significantly increased by 1.7-fold in the exposed group(Solange et al., 2015).

Uncertainties and inconsistencies:
In contrast, no significant differences were found in CAs frequencies between individuals working in different laboratories of a Cancer Research Institute, including an anatomical pathology laboratory (Pala M et al.,2008)

Quantitative understanding:
| Method/ measurement reference | Reliability | Strength of evidence | Assay fit for purpose | Repeatability/ reproducibility | Direct measure
Mice | Chromosomal abberation assay, Genotoxicity assessment assay, (Evgenii Plotnikov., et al 2016) CT8 Assay (Francesco Marchett., et al 2015) | + | Strong | Yes | Yes | Yes
Human | Micronuclease (CBMN) Assay, Comet assay, (Qiang Liu., et al 2009.) CAs analysis, Comet assay, PCR-RFLP (S. Costa et al., 2015) | + | Strong | Yes | Yes | Yes
Human Cell lines | Polyploid assay, Sister chromatid exchange test, V79/HPRT mutation assay, Cell transformation assay, Tumorigenicity test, ,spore rec assay (Hirohisa Tsuda et al., 1993) | + | Strong | Yes | Yes | Yes

Response-response relationship:
Multiaberrant cells frequency was significantly higher (4-fold) in formaldehyde-exposed workers than in control individuals, whereas aberrant cells frequency was significantly increased by 1.7-fold in the exposed group(Solange et al., 2015).

Time scale:
It is generally accepted that exchanges formed in the G1-phase originate from the interaction of two spatially distinct radiogenic damaged sites (DSB) [Heck et al., 2008], which runs counter to the once-popular concept encompassed by so-called “one-hit models” for the formation of translocations, dicentrics and other exchanges [Pala M et al.,2008].

Feedback loops:
Not known.

Taxonomic applicability:
Not specific,

References:
Albertini, R. J., Anderson, D., Douglas, G. R., Hagmar, L., Hemminki, K., Merlo, F., ... & Aitio, A. (2000). IPCS guidelines for the monitoring of genotoxic effects of carcinogens in humans. Mutation Research/Reviews in Mutation Research, 463(2), 111-172.
Bignold, L. P. (2009). Mechanisms of clastogen-induced chromosomal aberrations: A critical review and description of a model based on failures of tethering of DNA strand ends to strand-breaking enzymes. Mutation Research/Reviews in Mutation Research, 681(2-3), 271-298.
Costa, S., Carvalho, S., Costa, C., Coelho, P., Silva, S., Santos, L. S., ... & Teixeira, J. P. (2015). Increased levels of chromosomal aberrations and DNA damage in a group of workers exposed to formaldehyde. Mutagenesis, 30(4), 463-473.
Durante, M., Bedford, J. S., Chen, D. J., Conrad, S., Cornforth, M. N., Natarajan, A. T., ... & Obe, G. (2013). From DNA damage to chromosome aberrations: joining the break. Mutation Research/Genetic Toxicology and Environmental Mutagenesis, 756(1-2), 5-13.
- Obe, P. Pfeiffer, J.R.K. Savage, C. Johannes, W. Goedecke, P. Jeppsen, A.T. Natarajan,W.Martinez-Lopez, G.A. Folle,M.E. (2002) Drets,Chromosomal aberrations: formation, identifification, and distribution, Mutat. Res. 504.3–16.
Hagmar, L., Strömberg, U., Tinnerberg, H., & Mikoczy, Z. (2004). Epidemiological evaluation of cytogenetic biomarkers as potential surrogate end-points for cancer. IARC scientific publications, (157), 207-215.
He, J. L., Jin, L. F., & Jin, H. Y. (1998). Detection of cytogenetic effects in peripheral lymphocytes of students exposed to formaldehyde with cytokinesis-blocked micronucleus assay. Biomedical and environmental sciences: BES, 11(1), 87-92.
Heck, H. D. A., & Casanova, M. (2004). The implausibility of leukemia induction by formaldehyde: a critical review of the biological evidence on distant-site toxicity. Regulatory Toxicology and Pharmacology, 40(2), 92-106.
Jakab, M. G., Klupp, T., Besenyei, K., Biró, A., Major, J., & Tompa, A. (2010). Formaldehyde-induced chromosomal aberrations and apoptosis in peripheral blood lymphocytes of personnel working in pathology departments. Mutation Research/Genetic Toxicology and Environmental Mutagenesis, 698(1-2), 11-17.
Jones, C. H., Pepper, C., & Baird, D. M. (2012). Telomere dysfunction and its role in haematological cancer. British journal of haematology, 156(5), 573-587.
K.H. Chadwick, H.P. Leenhouts, The Molecular Theory of Radiation Biology, Springer-Verlag, Berlin, (1981).
Kitaeva, L. V., Mikheeva, E. A., Shelomova, L. F., & PIa, S. (1996). Genotoxic effect of formaldehyde in somatic human cells in vivo. Genetika, 32(9), 1287-1290.
K. Rothkamm, M. Löbrich, (2003).Evidence for a lack of DNAdouble-strand break repair in human cells exposed to very low X-ray doses, Proc. Natl. Acad. Sci. U. S. A. 100. 5057–5062.
Liu, Q., Cao, J., Li, K. Q., Miao, X. H., Li, G., Fan, F. Y., & Zhao, Y. C. (2009). Chromosomal aberrations and DNA damage in human populations exposed to the processing of electronics waste. Environmental science and pollution research, 16(3), 329-338.
- A. Bender, H.G. Griggs, J.S. Bedford,(1974). Mechanisms of chromosomal aberration production. III: chemicals and ionizing radiation, Mutat. Res. 23.197–212.
Marchetti, F., Bishop, J., Gingerich, J., & Wyrobek, A. J. (2015). Meiotic interstrand DNA damage escapes paternal repair and causes chromosomal aberrations in the zygote by maternal misrepair. Scientific reports, 5(1), 1-7.
Natarajan, A. T., & Palitti, F. (2008). DNA repair and chromosomal alterations. Mutation Research/Genetic Toxicology and Environmental Mutagenesis, 657(1), 3-7.
Pala, M., Ugolini, D., Ceppi, M., Rizzo, F., Maiorana, L., Bolognesi, C., ... & Vecchio, D. (2008). Occupational exposure to formaldehyde and biological monitoring of Research Institute workers. Cancer detection and prevention, 32(2), 121-126.
Plotnikov, E., Silnikov, V., Gapeyev, A., & Plotnikov, V. (2016). Investigation of DNA-damage and chromosomal aberrations in blood cells under the influence of new silver-based antiviral complex. Advanced Pharmaceutical Bulletin, 6(1), 71.
Rahman, N. (2014). Realizing the promise of cancer predisposition genes. Nature, 505(7483), 302-308.
Rossner, P., Boffetta, P., Ceppi, M., Bonassi, S., Smerhovsky, Z., Landa, K., ... & Šrám, R. J. (2005). Chromosomal aberrations in lymphocytes of healthy subjects and risk of cancer. Environmental health perspectives, 113(5), 517-520.
Solange Costa, Sandra Carvalho, Carla Costa, Patrícia Coelho, Susana Silva, Luís S. Santos, Jorge F. Gaspar, Beatriz Porto, Blanca Laffon, João P. Teixeira, Increased levels of chromosomal aberrations and DNA damage in a group of workers exposed to formaldehyde, Mutagenesis, Volume 30, Issue 4, July 2015, Pages 463–473,
Srinivas, N., Rachakonda, S., & Kumar, R. (2020). Telomeres and telomere length: a general overview. Cancers, 12(3), 558.
Tsuda, H., Shimlzu, C. S., Taketomi, M. K., Hasegawa, M. M., Hamada, A., Kawata, K. M., & Inui, N. (1993). Acrylamide; induction of DNA damage, chromosomal aberrations and cell transformation without gene mutations. Mutagenesis, 8(1), 23-29.
Vodicka, P., Musak, L., Vodickova, L., Vodenkova, S., Catalano, C., Kroupa, M., ... & Hemminki, K. (2018). Genetic variation of acquired structural chromosomal aberrations. Mutation Research/Genetic Toxicology and Environmental Mutagenesis, 836, 13-21.
Vodicka, P., Polivkova, Z., Sytarova, S., Demova, H., Kucerova, M., Vodickova, L., ... & Hemminki, K. (2010). Chromosomal damage in peripheral blood lymphocytes of newly diagnosed cancer patients and healthy controls. Carcinogenesis, 31(7), 1238-1241.
Vodenkova, S., Polivkova, Z., Musak, L., Smerhovsky, Z., Zoubkova, H., Sytarova, S., ... & Vodicka, P. (2015). Structural chromosomal aberrations as potential risk markers in incident cancer patients. Mutagenesis, 30(4), 557-563.